Favipiravir Action Pathway (SMP0125984)

Organism: Homo sapiens
Category: Metabolite Pathway / Drug Action

Proteins:
Multidrug resistance-associated protein 4 (ABCC4, O15439); ADP-ribosylation factor 6 (ARF6, P62330); Nucleoside diphosphate kinase A (NME1, P15531)

Compounds and other labels in the diagram:
Calcium; Inhibition; Magnesium; Manganese; Phosphate; Protein; Rimantadine

Description:
Favipiravir is a modified pyrazine analog pro-drug that is used to manage influenza A and B with the potential to target other viral infections. Favipiravirmay be an alternative option for influenza strains that are resistant to neuramidase inhibitors. It has been investigated for the treatment of Ebola virus, Lassa virus, and COVID-19. Favipiravir is a prodrug that undergoes ribosylation and phosphorylation by host enzymes to synthesis Favipiravir-RTP. Favirpiravir-RTP binds to and inhibits RNA dependent RNA polymerase (RdRp). The inhibition of RdRp prevents viral transcription and replication. Some students have found that favipiravir-RTP is incorporated into a nascent RNA strans and prevents RNA strand elongation and viral proliferation. Studies have also found that the presence of purine analogs reduces the activity of favipiravir-RTP's antiviral activity, which suggests competition between favipiravir-RTP and purine nucleosides for RdRp binding.

References:
PMID 18328578, PMID 18220789, PMID 17606691, PMID 17194832, PMID 15728892, PMID 28769016, PMID 30724789, PMID 26798032, PMID 28979293, PMID 27339134, PMID 25544306, PMID 29882740, PMID 29126136, PMID 2509941, PMID 1851158, PMID 7916650, PMID 14659046, PMID 7589240, PMID 1993656, PMID 18300232, PMID 9661885, PMID 12105214